# Mycoplasma pneumonia
KEGG disease H00341
Category: Bacterial infectious disease

Mycoplasmas represent the smallest self-replicating organisms that are most closely related to the gram-positive bacterial group that includes streptococci, bacilli, and lactobacilli. Mycoplasma pneumoniae is a member of the family Mycoplasmataceae that causes both the upper and the lower respiratory tract infection both endemically and epidemically worldwide. Most infections are mild, but a small proportion of infected individuals may develop serious pneumonia due to an enhanced host cellular immune response.

[Pathogens]
Mycoplasma pneumoniae
Mycoplasma penetrans

[Classification]
Human diseases in ICD-11 classification > 12 Diseases of the respiratory system > Lung infections > CA40  Pneumonia
Human diseases in ICD-11 classification > 12 Diseases of the respiratory system > Lung infections > CA42  Acute bronchitis
Genome-based classification of infectious diseases > Bacterial infections > Infections caused by Gram-positive bacteria
Infectious diseases by law in Japan [br08406.html]

[Cross-references]
ICD-11: CA40.04 CA42
MeSH: D011019
MedlinePlus: 000082

[References]
Ferwerda A et al. Respiratory tract infections by Mycoplasma pneumoniae in children: a review of diagnostic and therapeutic measures. Eur J Pediatr 160:483-91 (2001) doi:10.1007/s004310100775
Atkinson TP et al. Epidemiology, clinical manifestations, pathogenesis and laboratory detection of Mycoplasma pneumoniae infections. FEMS Microbiol Rev 32:956-73 (2008) doi:10.1111/j.1574-6976.2008.00129.x
Waites KB and Talkington DF. Mycoplasma pneumoniae and its role as a human pathogen. Clin Microbiol Rev 17:697-728, table of contents (2004) doi:10.1128/CMR.17.4.697-728.2004
